HCMV IE2-86 to p21-cell cycle G1/S
KEGG network element N00421, Homo sapiens
Type: Pathogen

Definition:
IE2-86 -| CDKN1A

Steps:
1) IE2-86 (UL122) inhibits CDKN1A.

Perturbants:
* K22775 (IE2-86)  UL122; Cytomegalovirus viral transcription factor IE2

Genes:
* CDKN1A; cyclin dependent kinase inhibitor 1A (GeneID 1026)

Network maps:
* Human cytomegalovirus (HCMV) (nt06167)

Pathways:
* Human cytomegalovirus infection (hsa05163)

Diseases:
* Cytomegalovirus infection (H00368)

References:
* Cinatl J Jr et al. Oncomodulatory signals by regulatory proteins encoded by human cytomegalovirus: a novel role for viral infection in tumor progression. FEMS Microbiol Rev 28:59-77 (2004) doi:10.1016/j.femsre.2003.07.005
* Michaelis M et al. The story of human cytomegalovirus and cancer: increasing evidence and open questions. Neoplasia 11:1-9 (2009) doi:10.1593/neo.81178
* Chen Z et al. Degradation of p21cip1 in cells productively infected with human cytomegalovirus. J Virol 75:3613-25 (2001) doi:10.1128/JVI.75.8.3613-3625.2001
